Lariciresinol (cpd07532) in ModelSEED biochemistry

formula C20H24O6, charge 0, mass 360.0; SMILES COc1cc(C[C@@H]2CO[C@@H](c3ccc(O)c(OC)c3)[C@@H]2CO)ccc1O; InChIKey MHXCIKYXNYCMHY-SXGZJXTBSA-N

Synonyms: (+)-Lariciresinol; (-)-Lariciresinol; (-)-lariciresinol; 4-[(2R,3S,4S)-4-(4-hydroxy-3-methoxybenzyl)-3-(hydroxymethyl)tetrahydrofuran-2-yl]-2-methoxyphenol

KEGG C10646, C20454; MetaCyc CPD-8908; ChEBI 67244

Formed in:
- NADPH + H+ + (+)-Pinoresinol <=> NADP + Lariciresinol (rxn22914, EC 1.23.1.1, 1.3.1.-)
- NADPH + H+ + Pinoresinol <=> NADP + Lariciresinol (rxn25068, EC 1.23.1.3, 1.3.1.-)
- NADP + Secoisolariciresinol <=> NADPH + H+ + Lariciresinol (rxn40087, EC 1.23.1.2)
Consumed in:
- NADPH + H+ + Lariciresinol <=> NADP + (+)-secoisolariciresinol (rxn25069, EC 1.23.1.4, 1.3.1.-)